Organism: Saccharomyces cerevisiae S288C
Location: Peroxisome membrane; Multi-pass membrane protein
General function: Involved in transport
Specific function: Involved in the import of activated long-chain fatty acids from the cytosol to the peroxisomal matrix

Metabolites
Adenosine triphosphate; hexadec-2-enoyl-CoA; palmitoyl-CoA; myristoyl-CoA; stearoyl-CoA; oleoyl-CoA; hydron; water; ADP

Gene Ontology
Component: cell part; membrane; membrane part; intrinsic to membrane; integral to membrane
Function: nucleotide binding; transporter activity; transmembrane transporter activity; active transmembrane transporter activity; catalytic activity; hydrolase activity; hydrolase activity, acting on acid anhydrides; hydrolase activity, acting on acid anhydrides, in phosphorus-containing anhydrides; binding; primary active transmembrane transporter activity; nucleoside binding; P-P-bond-hydrolysis-driven transmembrane transporter activity; purine nucleoside binding; ATPase activity, coupled to transmembrane movement of substances; adenyl nucleotide binding; pyrophosphatase activity; adenyl ribonucleotide binding; nucleoside-triphosphatase activity; ATP binding; ATPase activity
Process: transmembrane transport; establishment of localization; transport

References
PMID 8876235, PMID 8154185, PMID 7941751, PMID 8196765, PMID 8670886

Protein: Peroxisomal long-chain fatty acid import protein 1 (PXA2, YKL188C, UniProt P34230); also called Peroxisomal ABC transporter 2